OptFlux repository model iAK692: L-1,2-propanediol exchange
Organism: an organism that the file does not name
2 reactions.

reaction | equation | compartment | EC | gene rule | PMID
PPNDtex | L-1,2-propanediol [cytosol] <=> L-1,2-propanediol [extra_organism] | several | - | - | - Closed in the default model.
Boundary reactions, extra_organism, closed by default: L-1,2-propanediol.